Organism: Homo sapiens

Complexes listed under this subunit:
MDN1 x4, [this subunit] x4 [PDB; PDB:8ql1]

Subunit: NLE1